Organism: Bos taurus
Type: enzyme
General function: Involved in calcium ion binding
Specific function: Inhibitor of phospholipase A2, also possesses anti-coagulant properties. Also cleaves the cyclic bond of inositol 1,2-cyclic phosphate to form inositol 1-phosphate (By similarity).

Associated metabolites
Calcium; Phosphate

Protein: Annexin A3 (gene ANXA3, UniProt Q3SWX7, BMDBP01359)